Juvenile Hormones
Diaphanosoma celebensis, Comparative Toxicogenomics Database, MeSH D007605

Effects on cell and tissue processes:
- [bisphenol A affects nuclear receptor activity] which affects the susceptibility to Juvenile Hormones, in Tissues (PMID 36087704)
- [bisphenol F affects nuclear receptor activity] which affects the susceptibility to Juvenile Hormones, in Tissues (PMID 36087704)
- [bisphenol S affects nuclear receptor activity] which affects the susceptibility to Juvenile Hormones, in Tissues (PMID 36087704)
- [Polystyrenes affects nuclear receptor activity] which affects the susceptibility to Juvenile Hormones, in Tissues (PMID 36087704)
